Organism: Syntrophotalea carbinolica (strain DSM 2380 / NBRC 103641 / GraBd1) (Pelobacter carbinolicus)

Sub-pathway: lipid IV(A) from (3R)-3-hydroxytetradecanoyl-[acyl-carrier-protein] and UDP-N-acetyl-alpha-D-glucosamine
Step 2 of 6: UDP-3-O-acyl-N-acetylglucosamine deacetylase, gene lpxC (Pcar_2343), UniProt Q3A225, EC 3.5.1.108
  a UDP-3-O-[(3R)-3-hydroxyacyl]-N-acetyl-alpha-D-glucosamine + H2O = a UDP-3-O-[(3R)-3-hydroxyacyl]-alpha-D-glucosamine + acetate [RHEA:67816]
  Cofactors: Zn(2+)
  Function: Catalyzes the hydrolysis of UDP-3-O-myristoyl-N-acetylglucosamine to form UDP-3-O-myristoylglucosamine and acetate, the committed step in lipid A biosynthesis.
  Evidence for the pathway: by sequence model
Step 6 of 6: Tetraacyldisaccharide 4'-kinase, gene lpxK (Pcar_1261), UniProt Q3A547, EC 2.7.1.130
  a lipid A disaccharide + ATP = a lipid IVA + ADP + H(+) [RHEA:67840]
  Evidence for the pathway: by sequence model

Pathway: lipid IV(A) biosynthesis (glycolipid biosynthesis) in Syntrophotalea carbinolica (strain DSM 2380 / NBRC 103641 / GraBd1) (Pelobacter carbinolicus).
